Reaction: Core oligosaccharide lipid A with 1' diphosphate + 1,2-Diacyl-sn-glycerol (dioctadec-11-enoyl, n-C18:1) = Core oligosaccharide lipid A + 1,2-dioctadec-11-enoyl-sn-glycerol 3-phosphate
Not balanced or not checked.
Compounds:
- Core oligosaccharide lipid A with 1' diphosphate (MNXM1092724; biggM:colipaF)
- 1,2-Diacyl-sn-glycerol (dioctadec-11-enoyl, n-C18:1) (MNXM3775; biggM:12dgr181), C39H72O5, charge 0, SMILES CCCCCCC=CCCCCCCCCCC(=O)OCC(CO)OC(=O)CCCCCCCCCC=CCCCCCC
- Core oligosaccharide lipid A (MNXM47647; biggM:colipa), C176H307N2O100P4, charge -7, SMILES CCCCCCCCCCCCCC(=O)OC(CCCCCCCCCCC)CC(=O)OC1C(NC(=O)CC(CCCCCCCCCCC)OC(=O)CCCCCCCCCCC)C(OCC2OC(OP(=O)([O-])O)C(NC(=O)CC(O)CCCCCCCCCCC)C(OC(=O)CC(O)CCCCCCCCCCC)C2O)OC(COC2(C(=O)[O-])CC(OC3(C(=O)[O-])CC(OC4(C(=O)[O-])CC(O)C(O)C(C(O)CO)O4)C(OC4OC(C)C(O)C(O)C4O)C(C(O)CO)O3)C(OC3OC(C(O)CO)C(OP(=O)([O-])O)C(OC4OC(C(O)COC5OC(C(O)CO)C(O)C(O)C5O)C(OP(=O)([O-])O)C(OC5OC(COC6OC(CO)C(O)C(O)C6O)C(O)C(OC6OC(CO)C(O)C(O)C6OC6OC(COC7OC(C(O)CO)C(O)C(O)C7O)C(O)C(O)C6O)C5O)C4O)C3O)C(C(O)CO)O2)C1OP(=O)([O-])O
- 1,2-dioctadec-11-enoyl-sn-glycerol 3-phosphate (MNXM90511; biggM:pa181), C39H72O8P, charge -1, SMILES CCCCCCC=CCCCCCCCCCC(=O)OCC(COP(=O)([O-])O)OC(=O)CCCCCCCCCC=CCCCCCC

The same reaction in each source database:
- BiGG: 1,2-Diacyl-sn-glycerol (dioctadec-11-enoyl, n-C18:1) + Core oligosaccharide lipid A with 1' diphosphate  C161H260N2O91P5 = Core oligosaccharide lipid A + 1,2-dioctadec-11-enoyl-sn-glycerol 3-phosphate

Names: Endotoxin Synthesis phosphotransferase n C18 1

Source identifiers: BiGG EDTXSCOF181
MetaNetX MNXR156148
